A biochemical reaction

## Equation
L-Histidine <=> D-Histidine

## Compounds
L-Histidine (C00135, C6H9N3O2)
D-Histidine (C06419, C6H9N3O2)

## Substrate-product pairs
L-Histidine / D-Histidine (RC00302)

## Pathways
D-Amino acid metabolism (map00470)
Metabolic pathways (map01100)

## Modules
Staphylopine biosynthesis, L-histidine => staphylopine (M00949)

This reaction is histidine racemase.
KEGG reaction R12313

## Enzymes
histidine racemase (EC 5.1.1.24)

## Orthologs
histidine racemase (cntK, K01780)
